MNXR195076: reaction in the MetaNetX namespace

Reaction: Enzyme-inhibitor complex (MNXM1099741) = 8-(Trifluoromethyl)-9H-purin-6-amine (MNXM1114984) + Papain-like protease (MNXM1137389)
Not balanced or not checked.
Compounds:
- Enzyme-inhibitor complex (MNXM1099741; sabiorkM:30233)
- 8-(Trifluoromethyl)-9H-purin-6-amine (MNXM1114984; chebi:149897), C6H4F3N5, charge 0, SMILES NC1=C2N=C(C(F)(F)F)NC2=NC=N1
- Papain-like protease (MNXM1137389; sabiorkM:31925)
EC numbers: 3.4.22.n14

The same reaction in each source database:
- SABIO-RK 15678: 8-Trifluoromethyladenine + Papain-like protease = Enzyme-inhibitor complex
